Pathway figure: Metabolic Signature to Monitor Endothelial Cell Differentiation, Activation, and Vascular Organization
Paper: A Metabolic Signature to Monitor Endothelial Cell Differentiation, Activation, and Vascular Organization. Filipa Lopes-Coelho, et al. Biomedicines. 2022 Sep;10(9):2293. PMC9496047, F7

Caption: Metabolic profiling is an indicative of cell biological processes. ROS are a main stimulus for monocyte-to-endothelial-cell differentiation and endothelial cell proliferation. In this differentiation process, monocytes present increased glycolysis and amino acid metabolism with decreased pyruvate metabolism and fatty acid recycling. The ROS-dependent activation of proliferation is accompanied by a glucose-recycling metabolic adjustment, which will favor glucose-dependent pathways as the pentose phosphate pathway (PPP) and purine and pyrimidine syntheses. Cysteine inhibits monocyte-to-endothelial-cell differentiation and endothelial cell proliferation, with a concomitant upregulation of glutathione metabolism, and activates the glycine shuttle from one-carbon metabolism into the PPP/phosphoribosyl diphosphate pathway (PRPP) and fatty acid synthesis. Propranolol inhibits endothelial cell proliferation [], and this accounts for a decrease in metabolic efforts, since a reversion of the metabolic pathways enhanced upon the stimulation of cell proliferation resembles a metabolic impairment consistent with cell quiescence. ↓—decrease; ↑—increase.
